Bifunctional protein BirA (birA, PA4280); also called Biotin operon repressor, Biotin--[acetyl-CoA-carboxylase] synthetase, Biotin--protein ligase

Organism: Pseudomonas aeruginosa PAO1
General function: Involved in biotin-[acetyl-CoA-carboxylase] ligase activity
Specific function: BirA acts both as a biotin-operon repressor and as the enzyme that synthesizes the corepressor, acetyl-CoA:carbon-dioxide ligase. This protein also activates biotin to form biotinyl-5'- adenylate and transfers the biotin moiety to biotin-accepting proteins

Reactions:
Biotinyl-5'-AMP + Apo-[carboxylase] <=> Adenosine monophosphate + Holo-[carboxylase]
Adenosine triphosphate + Biotin + Apo-[acetyl-CoA:carbon-dioxide ligase (ADP-forming)] <=> Adenosine monophosphate + Pyrophosphate + [Acetyl-CoA:carbon-dioxide ligase (ADP-forming)]
Biotinyl-5'-AMP + apo-[carboxylase] => Adenosine monophosphate + Biotin-Carboxyl Carrying Protein
Adenosine triphosphate + Biotin + Biotin-Carboxyl Carrying Protein => Hydrogen ion + Adenosine monophosphate + Pyrophosphate + Biotinylated [BCCP monomer]
Adenosine triphosphate + Biotin + apo-[acetyl-CoA:carbon-dioxide ligase (ADP-forming)] => Adenosine monophosphate + Pyrophosphate + [acetyl-CoA:carbon-dioxide ligase (ADP-forming)]

Metabolites:
Adenosine monophosphate; Adenosine triphosphate; Biotin; Biotinyl-5'-AMP; Hydrogen ion; Pyrophosphate

Gene Ontology:
Function: biotin-protein ligase activity; biotin-[acetyl-CoA-carboxylase] ligase activity; catalytic activity; ligase activity; ligase activity, forming carbon-nitrogen bonds; transcription regulator activity; transcription repressor activity
Process: biological regulation; macromolecule metabolic process; macromolecule modification; metabolic process; protein modification process; regulation of biological process; regulation of gene expression; regulation of macromolecule metabolic process; regulation of metabolic process; regulation of transcription; regulation of transcription, DNA-dependent